Relations of Homo sapiens TSSK3 in HumanCyc, through Pathway Commons
Pathway Commons derived these pairs by rule from the database's reactions. Any PMIDs belong to those reactions, and may not test the pair.

TSSK3 catalyses a step that follows the step catalysed by OGA [PMID 11788610].